One subsystem of iAT_PLT_636, a genome-scale metabolic model of Homo sapiens: 2 reactions and 1 gene.

1. Sphingomyelinase
   H2O + Sphingosylphosphorylcholine (homo sapiens) -> Choline phosphate + H+ + Sphingosine cytosol  (cytosol)

2. Sphingosine kinase, EC 2.7.1.91
   ATP + Sphingosine cytosol -> ADP + H+ + Sphingosine 1-phosphate  (cytosol)
   Genes: SPHK2

Subsystem: Sphingolipid Metabolism